Curated model of A. baumannii AB0057 (BioModels MODEL2406250011): Naphthalene degradation
Organism: Acinetobacter baumannii AB0057
4 reactions and 3 genes.

- 4-Hydroxymethylsalicylate + 2 H+ + NADH + O2 <=> 4-Hydroxymethylcatechol + CO2 + H2O + NAD+ in the cytoplasm. salicylate,NADH:oxygen oxidoreductase (EC 1.14.13.1), encoded by g.1744.peg.2723.
- 2 H+ + m-Cresotic acid + NADH + O2 => 4-Methylcatechol + CO2 + H2O + NAD+ in the cytoplasm. salicylate,NADH:oxygen oxidoreductase (EC 1.14.13.1), encoded by g.1744.peg.2723.
- Naphthyl-2-methyl-succinic acid + Succinyl-CoA <=> Naphthyl-2-methyl-succinyl-CoA + Succinate in the cytoplasm. Acetyl-CoA:acetoacetyl-CoA transferase, alpha subunit (EC 2.8.3.8) (EC 2.8.3.-), encoded by g.1744.peg.1049 and g.1744.peg.1053.
- 3-Methylsalicylate + 2 H+ + NADH + O2 => 3-Methylcatechol + CO2 + H2O + NAD+ in the cytoplasm. salicylate,NADH:oxygen oxidoreductase (EC 1.14.13.1), encoded by g.1744.peg.2723.